Lipoprotein biosynthesis (signal peptide cleavage) in Anaplasma phagocytophilum (strain HZ)

Class: Protein modification

Member: Lipoprotein signal peptidase, gene lspA (APH_1160), UniProt Q2GIV1, EC 3.4.23.36
  Release of signal peptides from bacterial membrane prolipoproteins. Hydrolyzes -Xaa-Yaa-Zaa-|-(S,diacylglyceryl)Cys-, in which Xaa is hydrophobic (preferably Leu), and Yaa (Ala or Ser) and Zaa (Gly or Ala) have small, neutral side chains.
  Location: Cell inner membrane; Multi-pass membrane protein
  Evidence for the pathway: by sequence model
